Ionomycin (part 10 of 18)
Oryctolagus cuniculus, Comparative Toxicogenomics Database, MeSH D015759

- [Tetradecanoylphorbol Acetate co-treated with Ionomycin] affects the expression of METTL25 mRNA (PMID 25613284)
- [Tetradecanoylphorbol Acetate co-treated with Ionomycin] results in increased expression of METTL5 mRNA (PMID 25613284)
- [Tetradecanoylphorbol Acetate co-treated with Ionomycin] results in decreased expression of METTL8 mRNA (PMID 25613284)
- [Tetradecanoylphorbol Acetate co-treated with Ionomycin] results in decreased expression of METTL9 mRNA (PMID 25613284)
- [Tetradecanoylphorbol Acetate co-treated with Ionomycin] results in decreased expression of MFHAS1 mRNA (PMID 25613284)
- [Tetradecanoylphorbol Acetate co-treated with Ionomycin] results in decreased expression of MFNG mRNA (PMID 25613284)
- [Tetradecanoylphorbol Acetate co-treated with Ionomycin] results in decreased expression of MFSD1 mRNA (PMID 25613284)
- [Tetradecanoylphorbol Acetate co-treated with Ionomycin] results in decreased expression of MGAT4B mRNA (PMID 25613284)
- [Tetradecanoylphorbol Acetate co-treated with Ionomycin] results in decreased expression of MGAT5 mRNA (PMID 25613284)
- [Tetradecanoylphorbol Acetate co-treated with Ionomycin] results in increased expression of MGLL mRNA (PMID 25613284)
- [Tetradecanoylphorbol Acetate co-treated with Ionomycin] results in decreased expression of MGP mRNA (PMID 25613284)
- [Tetradecanoylphorbol Acetate co-treated with Ionomycin] results in decreased expression of MGST1 mRNA (PMID 25613284)
- [Tetradecanoylphorbol Acetate co-treated with Ionomycin] results in decreased expression of MIA mRNA (PMID 25613284)
- [Tetradecanoylphorbol Acetate co-treated with Ionomycin] results in decreased expression of MICALL1 mRNA (PMID 25613284)
- [Tetradecanoylphorbol Acetate co-treated with Ionomycin] results in decreased expression of MICU1 mRNA (PMID 25613284)
- [Tetradecanoylphorbol Acetate co-treated with Ionomycin] affects the expression of MICU2 mRNA (PMID 25613284)
- [Tetradecanoylphorbol Acetate co-treated with Ionomycin] results in decreased expression of MIDEAS mRNA (PMID 25613284)
- [Tetradecanoylphorbol Acetate co-treated with Ionomycin] results in increased expression of MIF mRNA (PMID 25613284)
- [Tetradecanoylphorbol Acetate co-treated with Ionomycin] results in decreased expression of MIF4GD mRNA (PMID 25613284)
- [Tetradecanoylphorbol Acetate co-treated with Ionomycin] results in decreased expression of MINDY3 mRNA (PMID 25613284)
- [Tetradecanoylphorbol Acetate co-treated with Ionomycin] results in decreased expression of MINK1 mRNA (PMID 25613284)
- [Tetradecanoylphorbol Acetate co-treated with Ionomycin] results in decreased expression of MIOS mRNA (PMID 25613284)
- [Tetradecanoylphorbol Acetate co-treated with Ionomycin] results in increased expression of MIPEP mRNA (PMID 25613284)
- [Tetradecanoylphorbol Acetate co-treated with Ionomycin] results in increased expression of MIS12 mRNA (PMID 25613284)
- [Tetradecanoylphorbol Acetate co-treated with Ionomycin] results in increased expression of MIS18A mRNA (PMID 25613284)
- [Tetradecanoylphorbol Acetate co-treated with Ionomycin] affects the expression of MIS18BP1 mRNA (PMID 25613284)
- [Tetradecanoylphorbol Acetate co-treated with Ionomycin] results in decreased expression of MITF mRNA (PMID 25613284)
- [Tetradecanoylphorbol Acetate co-treated with Ionomycin] results in increased expression of MIX23 mRNA (PMID 25613284)
- [Tetradecanoylphorbol Acetate co-treated with Ionomycin] affects the expression of MKI67 mRNA (PMID 25613284)
- [Tetradecanoylphorbol Acetate co-treated with Ionomycin] results in decreased expression of MKNK1 mRNA (PMID 25613284)
- [Tetradecanoylphorbol Acetate co-treated with Ionomycin] results in decreased expression of MLANA mRNA (PMID 25613284)
- [Tetradecanoylphorbol Acetate co-treated with Ionomycin] results in increased expression of MLEC mRNA (PMID 25613284)
- [Tetradecanoylphorbol Acetate co-treated with Ionomycin] results in increased expression of MLF1 mRNA (PMID 25613284)
- [Tetradecanoylphorbol Acetate co-treated with Ionomycin] results in increased expression of MLF2 mRNA (PMID 25613284)
- [Tetradecanoylphorbol Acetate co-treated with Ionomycin] results in decreased expression of MLLT10 mRNA (PMID 25613284)
- [Tetradecanoylphorbol Acetate co-treated with Ionomycin] results in increased expression of MLST8 mRNA (PMID 25613284)
- [Tetradecanoylphorbol Acetate co-treated with Ionomycin] results in decreased expression of MLYCD mRNA (PMID 25613284)
- [Tetradecanoylphorbol Acetate co-treated with Ionomycin] results in increased expression of MMACHC mRNA (PMID 25613284)
- [Tetradecanoylphorbol Acetate co-treated with Ionomycin] results in increased expression of MMADHC mRNA (PMID 25613284)
- [Tetradecanoylphorbol Acetate co-treated with Ionomycin] results in increased expression of MMD mRNA (PMID 25613284)
- [Tetradecanoylphorbol Acetate co-treated with Ionomycin] results in increased expression of MMP1 mRNA (PMID 25613284)
- [Tetradecanoylphorbol Acetate co-treated with Ionomycin] results in increased expression of MMP12 mRNA (PMID 25613284)
- [Tetradecanoylphorbol Acetate co-treated with Ionomycin] results in decreased expression of MMP14 mRNA (PMID 25613284)
- [Tetradecanoylphorbol Acetate co-treated with Ionomycin] affects the expression of MMP19 mRNA (PMID 25613284)
- [Tetradecanoylphorbol Acetate co-treated with Ionomycin] results in decreased expression of MMP24 mRNA (PMID 25613284)
- [Tetradecanoylphorbol Acetate co-treated with Ionomycin] results in increased expression of MMP3 mRNA (PMID 25613284)
- [Tetradecanoylphorbol Acetate co-treated with Ionomycin] results in increased expression of MMP7 mRNA (PMID 25613284)
- [Tetradecanoylphorbol Acetate co-treated with Ionomycin] results in increased expression of MMS22L mRNA (PMID 25613284)
- [Tetradecanoylphorbol Acetate co-treated with Ionomycin] results in decreased expression of MMUT mRNA (PMID 25613284)
- [Tetradecanoylphorbol Acetate co-treated with Ionomycin] results in increased expression of MND1 mRNA (PMID 25613284)
- [Tetradecanoylphorbol Acetate co-treated with Ionomycin] results in decreased expression of MOB2 mRNA (PMID 25613284)
- [Tetradecanoylphorbol Acetate co-treated with Ionomycin] results in decreased expression of MOCOS mRNA (PMID 25613284)
- [Tetradecanoylphorbol Acetate co-treated with Ionomycin] results in decreased expression of MOCS1 mRNA (PMID 25613284)
- [Tetradecanoylphorbol Acetate co-treated with Ionomycin] results in decreased expression of MON1A mRNA (PMID 25613284)
- [Tetradecanoylphorbol Acetate co-treated with Ionomycin] results in increased expression of MORC2 mRNA (PMID 25613284)
- [Tetradecanoylphorbol Acetate co-treated with Ionomycin] results in increased expression of MORF4L2 mRNA (PMID 25613284)
- [Tetradecanoylphorbol Acetate co-treated with Ionomycin] results in increased expression of MORN2 mRNA (PMID 25613284)
- [Tetradecanoylphorbol Acetate co-treated with Ionomycin] results in increased expression of MOV10 mRNA (PMID 25613284)
- [Tetradecanoylphorbol Acetate co-treated with Ionomycin] results in decreased expression of MPEG1 mRNA (PMID 25613284)
- [Tetradecanoylphorbol Acetate co-treated with Ionomycin] results in increased expression of MPHOSPH10 mRNA (PMID 25613284)
- [Tetradecanoylphorbol Acetate co-treated with Ionomycin] results in increased expression of MPHOSPH6 mRNA (PMID 25613284)
- [Tetradecanoylphorbol Acetate co-treated with Ionomycin] results in increased expression of MPHOSPH8 mRNA (PMID 25613284)
- [Tetradecanoylphorbol Acetate co-treated with Ionomycin] results in increased expression of MPHOSPH9 mRNA (PMID 25613284)
- [Tetradecanoylphorbol Acetate co-treated with Ionomycin] results in increased expression of MPLKIP mRNA (PMID 25613284)
- [Tetradecanoylphorbol Acetate co-treated with Ionomycin] results in decreased expression of MPO mRNA (PMID 25613284)
- [Tetradecanoylphorbol Acetate co-treated with Ionomycin] results in decreased expression of MPP1 mRNA (PMID 25613284)
- [Tetradecanoylphorbol Acetate co-treated with Ionomycin] results in increased expression of MPP7 mRNA (PMID 25613284)
- [Tetradecanoylphorbol Acetate co-treated with Ionomycin] results in increased expression of MPPE1 mRNA (PMID 25613284)
- [Tetradecanoylphorbol Acetate co-treated with Ionomycin] results in decreased expression of MPRIP mRNA (PMID 25613284)
- [Tetradecanoylphorbol Acetate co-treated with Ionomycin] results in decreased expression of MPST mRNA (PMID 25613284)
- [Tetradecanoylphorbol Acetate co-treated with Ionomycin] results in increased expression of MRE11 mRNA (PMID 25613284)
- [Tetradecanoylphorbol Acetate co-treated with Ionomycin] results in increased expression of MREG mRNA (PMID 25613284)
- [Tetradecanoylphorbol Acetate co-treated with Ionomycin] results in increased expression of MRM3 mRNA (PMID 25613284)
- [Tetradecanoylphorbol Acetate co-treated with Ionomycin] results in increased expression of MRPL1 mRNA (PMID 25613284)
- [Tetradecanoylphorbol Acetate co-treated with Ionomycin] results in increased expression of MRPL13 mRNA (PMID 25613284)
- [Tetradecanoylphorbol Acetate co-treated with Ionomycin] results in increased expression of MRPL16 mRNA (PMID 25613284)
- [Tetradecanoylphorbol Acetate co-treated with Ionomycin] results in increased expression of MRPL17 mRNA (PMID 25613284)
- [Tetradecanoylphorbol Acetate co-treated with Ionomycin] results in increased expression of MRPL18 mRNA (PMID 25613284)
- [Tetradecanoylphorbol Acetate co-treated with Ionomycin] results in increased expression of MRPL19 mRNA (PMID 25613284)
- [Tetradecanoylphorbol Acetate co-treated with Ionomycin] results in increased expression of MRPL21 mRNA (PMID 25613284)
- [Tetradecanoylphorbol Acetate co-treated with Ionomycin] results in increased expression of MRPL22 mRNA (PMID 25613284)
- [Tetradecanoylphorbol Acetate co-treated with Ionomycin] results in increased expression of MRPL24 mRNA (PMID 25613284)
- [Tetradecanoylphorbol Acetate co-treated with Ionomycin] results in increased expression of MRPL3 mRNA (PMID 25613284)
- [Tetradecanoylphorbol Acetate co-treated with Ionomycin] results in increased expression of MRPL30 mRNA (PMID 25613284)
- [Tetradecanoylphorbol Acetate co-treated with Ionomycin] results in increased expression of MRPL33 mRNA (PMID 25613284)
- [Tetradecanoylphorbol Acetate co-treated with Ionomycin] results in increased expression of MRPL35 mRNA (PMID 25613284)
- [Tetradecanoylphorbol Acetate co-treated with Ionomycin] results in increased expression of MRPL37 mRNA (PMID 25613284)
- [Tetradecanoylphorbol Acetate co-treated with Ionomycin] results in increased expression of MRPL38 mRNA (PMID 25613284)
- [Tetradecanoylphorbol Acetate co-treated with Ionomycin] results in increased expression of MRPL39 mRNA (PMID 25613284)
- [Tetradecanoylphorbol Acetate co-treated with Ionomycin] results in increased expression of MRPL40 mRNA (PMID 25613284)
- [Tetradecanoylphorbol Acetate co-treated with Ionomycin] results in increased expression of MRPL41 mRNA (PMID 25613284)
- [Tetradecanoylphorbol Acetate co-treated with Ionomycin] results in increased expression of MRPL42 mRNA (PMID 25613284)
- [Tetradecanoylphorbol Acetate co-treated with Ionomycin] results in increased expression of MRPL45 mRNA (PMID 25613284)
- [Tetradecanoylphorbol Acetate co-treated with Ionomycin] results in increased expression of MRPL47 mRNA (PMID 25613284)
- [Tetradecanoylphorbol Acetate co-treated with Ionomycin] results in increased expression of MRPL50 mRNA (PMID 25613284)
- [Tetradecanoylphorbol Acetate co-treated with Ionomycin] results in increased expression of MRPL51 mRNA (PMID 25613284)
- [Tetradecanoylphorbol Acetate co-treated with Ionomycin] results in increased expression of MRPL52 mRNA (PMID 25613284)
- [Tetradecanoylphorbol Acetate co-treated with Ionomycin] results in increased expression of MRPL9 mRNA (PMID 25613284)
- [Tetradecanoylphorbol Acetate co-treated with Ionomycin] results in increased expression of MRPS10 mRNA (PMID 25613284)
- [Tetradecanoylphorbol Acetate co-treated with Ionomycin] results in increased expression of MRPS12 mRNA (PMID 25613284)
- [Tetradecanoylphorbol Acetate co-treated with Ionomycin] results in increased expression of MRPS15 mRNA (PMID 25613284)
- [Tetradecanoylphorbol Acetate co-treated with Ionomycin] results in increased expression of MRPS18B mRNA (PMID 25613284)
- [Tetradecanoylphorbol Acetate co-treated with Ionomycin] results in increased expression of MRPS22 mRNA (PMID 25613284)
- [Tetradecanoylphorbol Acetate co-treated with Ionomycin] results in increased expression of MRPS23 mRNA (PMID 25613284)
- [Tetradecanoylphorbol Acetate co-treated with Ionomycin] results in decreased expression of MRPS25 mRNA (PMID 25613284)
- [Tetradecanoylphorbol Acetate co-treated with Ionomycin] results in increased expression of MRPS26 mRNA (PMID 25613284)
- [Tetradecanoylphorbol Acetate co-treated with Ionomycin] results in increased expression of MRPS28 mRNA (PMID 25613284)
- [Tetradecanoylphorbol Acetate co-treated with Ionomycin] results in increased expression of MRPS30 mRNA (PMID 25613284)
- [Tetradecanoylphorbol Acetate co-treated with Ionomycin] results in increased expression of MRPS6 mRNA (PMID 25613284)
- [Tetradecanoylphorbol Acetate co-treated with Ionomycin] results in increased expression of MRPS9 mRNA (PMID 25613284)
- [Tetradecanoylphorbol Acetate co-treated with Ionomycin] results in increased expression of MRTO4 mRNA (PMID 25613284)
- [Tetradecanoylphorbol Acetate co-treated with Ionomycin] results in decreased expression of MS4A1 mRNA (PMID 25613284)
- [Tetradecanoylphorbol Acetate co-treated with Ionomycin] results in decreased expression of MS4A2 mRNA (PMID 25613284)
- [Tetradecanoylphorbol Acetate co-treated with Ionomycin] results in decreased expression of MS4A3 mRNA (PMID 25613284)
- [Tetradecanoylphorbol Acetate co-treated with Ionomycin] results in decreased expression of MS4A4A mRNA (PMID 25613284)
- [Tetradecanoylphorbol Acetate co-treated with Ionomycin] results in increased expression of MSANTD1 mRNA (PMID 25613284)
- [Tetradecanoylphorbol Acetate co-treated with Ionomycin] results in increased expression of MSH2 mRNA (PMID 25613284)
- [Tetradecanoylphorbol Acetate co-treated with Ionomycin] results in increased expression of MSR1 mRNA (PMID 25613284)
- [Tetradecanoylphorbol Acetate co-treated with Ionomycin] results in decreased expression of MSRA mRNA (PMID 25613284)
- [Tetradecanoylphorbol Acetate co-treated with Ionomycin] results in decreased expression of MSRB3 mRNA (PMID 25613284)
- [Tetradecanoylphorbol Acetate co-treated with Ionomycin] results in increased expression of MSTO1 mRNA (PMID 25613284)
- [Tetradecanoylphorbol Acetate co-treated with Ionomycin] results in increased expression of MTA1 mRNA (PMID 25613284)
- [Tetradecanoylphorbol Acetate co-treated with Ionomycin] results in decreased expression of MTA3 mRNA (PMID 25613284)
- [Tetradecanoylphorbol Acetate co-treated with Ionomycin] results in increased expression of MTAP mRNA (PMID 25613284)
- [Tetradecanoylphorbol Acetate co-treated with Ionomycin] results in increased expression of MTBP mRNA (PMID 25613284)
- [Tetradecanoylphorbol Acetate co-treated with Ionomycin] results in increased expression of MTDH mRNA (PMID 25613284)
- [Tetradecanoylphorbol Acetate co-treated with Ionomycin] results in increased expression of MTERF4 mRNA (PMID 25613284)
- [Tetradecanoylphorbol Acetate co-treated with Ionomycin] results in increased expression of MTFMT mRNA (PMID 25613284)
- [Tetradecanoylphorbol Acetate co-treated with Ionomycin] results in increased expression of MTFR1 mRNA (PMID 25613284)
- [Tetradecanoylphorbol Acetate co-treated with Ionomycin] results in decreased expression of MTFR1L mRNA (PMID 25613284)
- [Tetradecanoylphorbol Acetate co-treated with Ionomycin] results in increased expression of MTFR2 mRNA (PMID 25613284)
- [Tetradecanoylphorbol Acetate co-treated with Ionomycin] results in increased expression of MTHFD1 mRNA (PMID 25613284)
- [Tetradecanoylphorbol Acetate co-treated with Ionomycin] results in increased expression of MTHFR mRNA (PMID 25613284)
- [Tetradecanoylphorbol Acetate co-treated with Ionomycin] results in increased expression of MTMR1 mRNA (PMID 25613284)
- [Tetradecanoylphorbol Acetate co-treated with Ionomycin] results in decreased expression of MTMR14 mRNA (PMID 25613284)
- [Tetradecanoylphorbol Acetate co-treated with Ionomycin] results in decreased expression of MTMR3 mRNA (PMID 25613284)
- [Tetradecanoylphorbol Acetate co-treated with Ionomycin] results in decreased expression of MTMR4 mRNA (PMID 25613284)
- [Tetradecanoylphorbol Acetate co-treated with Ionomycin] results in decreased expression of MTMR6 mRNA (PMID 25613284)
- [Tetradecanoylphorbol Acetate co-treated with Ionomycin] results in increased expression of MTO1 mRNA (PMID 25613284)
- [Tetradecanoylphorbol Acetate co-treated with Ionomycin] results in increased expression of MTSS1 mRNA (PMID 25613284)
- [Tetradecanoylphorbol Acetate co-treated with Ionomycin] results in increased expression of MTURN mRNA (PMID 25613284)
- [Tetradecanoylphorbol Acetate co-treated with Ionomycin] results in decreased expression of MTUS1 mRNA (PMID 25613284)
- [Tetradecanoylphorbol Acetate co-treated with Ionomycin] results in increased expression of MTX1 mRNA (PMID 25613284)
- [Tetradecanoylphorbol Acetate co-treated with Ionomycin] results in increased expression of MTX2 mRNA (PMID 25613284)
- [Tetradecanoylphorbol Acetate co-treated with Ionomycin] results in increased expression of MUL1 mRNA (PMID 25613284)
- [Tetradecanoylphorbol Acetate co-treated with Ionomycin] results in decreased expression of MUS81 mRNA (PMID 25613284)
- [Tetradecanoylphorbol Acetate co-treated with Ionomycin] affects the expression of MUTYH mRNA (PMID 25613284)
- [Tetradecanoylphorbol Acetate co-treated with Ionomycin] results in decreased expression of MVB12B mRNA (PMID 25613284)
- [Tetradecanoylphorbol Acetate co-treated with Ionomycin] results in decreased expression of MVP mRNA (PMID 25613284)
- [Tetradecanoylphorbol Acetate co-treated with Ionomycin] results in decreased expression of MX1 mRNA (PMID 25613284)
- [Tetradecanoylphorbol Acetate co-treated with Ionomycin] results in decreased expression of MXD1 mRNA (PMID 25613284)
- [Tetradecanoylphorbol Acetate co-treated with Ionomycin] results in decreased expression of MXD4 mRNA (PMID 25613284)
- [Tetradecanoylphorbol Acetate co-treated with Ionomycin] results in decreased expression of MXI1 mRNA (PMID 25613284)
- [Tetradecanoylphorbol Acetate co-treated with Ionomycin] results in decreased expression of MYBL2 mRNA (PMID 25613284)
- [Tetradecanoylphorbol Acetate co-treated with Ionomycin] results in decreased expression of MYBPC1 mRNA (PMID 25613284)
- [Tetradecanoylphorbol Acetate co-treated with Ionomycin] results in decreased expression of MYBPC3 mRNA (PMID 25613284)
- [Tetradecanoylphorbol Acetate co-treated with Ionomycin] results in decreased expression of MYBPH mRNA (PMID 25613284)
- [Tetradecanoylphorbol Acetate co-treated with Ionomycin] results in increased expression of MYC mRNA (PMID 25613284)
- [Tetradecanoylphorbol Acetate co-treated with Ionomycin] results in decreased expression of MYD88 mRNA (PMID 25613284)
- [Tetradecanoylphorbol Acetate co-treated with Ionomycin] results in increased expression of MYEF2 mRNA (PMID 25613284)
- [Tetradecanoylphorbol Acetate co-treated with Ionomycin] results in decreased expression of MYH9 mRNA (PMID 25613284)
- [Tetradecanoylphorbol Acetate co-treated with Ionomycin] results in increased expression of MYL2 mRNA (PMID 25613284)
- [Tetradecanoylphorbol Acetate co-treated with Ionomycin] results in decreased expression of MYL9 mRNA (PMID 25613284)
- [Tetradecanoylphorbol Acetate co-treated with Ionomycin] results in decreased expression of MYLIP mRNA (PMID 25613284)
- [Tetradecanoylphorbol Acetate co-treated with Ionomycin] results in decreased expression of MYO18A mRNA (PMID 25613284)
- [Tetradecanoylphorbol Acetate co-treated with Ionomycin] results in decreased expression of MYO1B mRNA (PMID 25613284)
- [Tetradecanoylphorbol Acetate co-treated with Ionomycin] results in increased expression of MYO1C mRNA (PMID 25613284)
- [Tetradecanoylphorbol Acetate co-treated with Ionomycin] results in increased expression of MYO1E mRNA (PMID 25613284)
- [Tetradecanoylphorbol Acetate co-treated with Ionomycin] results in decreased expression of MYO1F mRNA (PMID 25613284)
- [Tetradecanoylphorbol Acetate co-treated with Ionomycin] results in decreased expression of MYO5B mRNA (PMID 25613284)
- [Tetradecanoylphorbol Acetate co-treated with Ionomycin] results in decreased expression of MYO9B mRNA (PMID 25613284)
- [Tetradecanoylphorbol Acetate co-treated with Ionomycin] results in decreased expression of MYRFL mRNA (PMID 25613284)
- [Tetradecanoylphorbol Acetate co-treated with Ionomycin] results in increased expression of MZT1 mRNA (PMID 25613284)
- [Tetradecanoylphorbol Acetate co-treated with Ionomycin] results in decreased expression of N4BP1 mRNA (PMID 25613284)
- [Tetradecanoylphorbol Acetate co-treated with Ionomycin] results in decreased expression of N4BP2L1 mRNA (PMID 25613284)
- [Tetradecanoylphorbol Acetate co-treated with Ionomycin] results in decreased expression of N4BP2L2 mRNA (PMID 25613284)
- [Tetradecanoylphorbol Acetate co-treated with Ionomycin] results in increased expression of NAA15 mRNA (PMID 25613284)
- [Tetradecanoylphorbol Acetate co-treated with Ionomycin] results in increased expression of NAA25 mRNA (PMID 25613284)
- [Tetradecanoylphorbol Acetate co-treated with Ionomycin] results in increased expression of NAA30 mRNA (PMID 25613284)
- [Tetradecanoylphorbol Acetate co-treated with Ionomycin] results in increased expression of NAA35 mRNA (PMID 25613284)
- [Tetradecanoylphorbol Acetate co-treated with Ionomycin] results in decreased expression of NAA38 mRNA (PMID 25613284)
- [Tetradecanoylphorbol Acetate co-treated with Ionomycin] results in increased expression of NAA50 mRNA (PMID 25613284)
- [Tetradecanoylphorbol Acetate co-treated with Ionomycin] results in decreased expression of NAA60 mRNA (PMID 25613284)
- [Tetradecanoylphorbol Acetate co-treated with Ionomycin] results in increased expression of NAA80 mRNA (PMID 25613284)
- [Tetradecanoylphorbol Acetate co-treated with Ionomycin] results in decreased expression of NAAA mRNA (PMID 25613284)
- [Tetradecanoylphorbol Acetate co-treated with Ionomycin] results in decreased expression of NAB1 mRNA (PMID 25613284)
- [Tetradecanoylphorbol Acetate co-treated with Ionomycin] results in increased expression of NABP2 mRNA (PMID 25613284)
- [Tetradecanoylphorbol Acetate co-treated with Ionomycin] results in increased expression of NACA mRNA (PMID 25613284)
- [Tetradecanoylphorbol Acetate co-treated with Ionomycin] affects the expression of NAE1 mRNA (PMID 25613284)
- [Tetradecanoylphorbol Acetate co-treated with Ionomycin] affects the expression of NAGA mRNA (PMID 25613284)
- [Tetradecanoylphorbol Acetate co-treated with Ionomycin] results in decreased expression of NAGK mRNA (PMID 25613284)
- [Tetradecanoylphorbol Acetate co-treated with Ionomycin] results in decreased expression of NAGLU mRNA (PMID 25613284)
- [Tetradecanoylphorbol Acetate co-treated with Ionomycin] results in decreased expression of NAGPA mRNA (PMID 25613284)
- [Tetradecanoylphorbol Acetate co-treated with Ionomycin] results in increased expression of NAP1L1 mRNA (PMID 25613284)
- [Tetradecanoylphorbol Acetate co-treated with Ionomycin] results in increased expression of NARS1 mRNA (PMID 25613284)
- [Tetradecanoylphorbol Acetate co-treated with Ionomycin] results in increased expression of NARS2 mRNA (PMID 25613284)
- [Tetradecanoylphorbol Acetate co-treated with Ionomycin] results in increased expression of NASP mRNA (PMID 25613284)
- [Tetradecanoylphorbol Acetate co-treated with Ionomycin] results in increased expression of NAT1 mRNA (PMID 25613284)
- [Tetradecanoylphorbol Acetate co-treated with Ionomycin] results in increased expression of NAT10 mRNA (PMID 25613284)
- [Tetradecanoylphorbol Acetate co-treated with Ionomycin] results in increased expression of NAT9 mRNA (PMID 25613284)
- [Tetradecanoylphorbol Acetate co-treated with Ionomycin] results in decreased expression of NAV1 mRNA (PMID 25613284)
- [Tetradecanoylphorbol Acetate co-treated with Ionomycin] results in increased expression of NBEAL2 mRNA (PMID 25613284)
- [Tetradecanoylphorbol Acetate co-treated with Ionomycin] results in decreased expression of NBN mRNA (PMID 25613284)
- [Tetradecanoylphorbol Acetate co-treated with Ionomycin] results in increased expression of NCAPD2 mRNA (PMID 25613284)
- [Tetradecanoylphorbol Acetate co-treated with Ionomycin] results in decreased expression of NCAPD3 mRNA (PMID 25613284)
- [Tetradecanoylphorbol Acetate co-treated with Ionomycin] affects the expression of NCAPG mRNA (PMID 25613284)
- [Tetradecanoylphorbol Acetate co-treated with Ionomycin] results in increased expression of NCAPG mRNA (PMID 25613284)
- [Tetradecanoylphorbol Acetate co-treated with Ionomycin] results in increased expression of NCAPG2 mRNA (PMID 25613284)
- [Tetradecanoylphorbol Acetate co-treated with Ionomycin] affects the expression of NCAPH mRNA (PMID 25613284)
- [Tetradecanoylphorbol Acetate co-treated with Ionomycin] results in increased expression of NCAPH2 mRNA (PMID 25613284)
- [Tetradecanoylphorbol Acetate co-treated with Ionomycin] results in increased expression of NCBP2 mRNA (PMID 25613284)
- [Tetradecanoylphorbol Acetate co-treated with Ionomycin] results in decreased expression of NCEH1 mRNA (PMID 25613284)
- [Tetradecanoylphorbol Acetate co-treated with Ionomycin] results in decreased expression of NCF1 mRNA (PMID 25613284)
- [Tetradecanoylphorbol Acetate co-treated with Ionomycin] results in decreased expression of NCF2 mRNA (PMID 25613284)
- [Tetradecanoylphorbol Acetate co-treated with Ionomycin] results in decreased expression of NCF4 mRNA (PMID 25613284)
- [Tetradecanoylphorbol Acetate co-treated with Ionomycin] results in decreased expression of NCK1 mRNA (PMID 25613284)
- [Tetradecanoylphorbol Acetate co-treated with Ionomycin] results in decreased expression of NCKAP1L mRNA (PMID 25613284)
- [Tetradecanoylphorbol Acetate co-treated with Ionomycin] results in increased expression of NCL mRNA (PMID 25613284)
- [Tetradecanoylphorbol Acetate co-treated with Ionomycin] results in decreased expression of NCOA1 mRNA (PMID 25613284)
- [Tetradecanoylphorbol Acetate co-treated with Ionomycin] results in increased expression of NCOA2 mRNA (PMID 25613284)
- [Tetradecanoylphorbol Acetate co-treated with Ionomycin] results in decreased expression of NCOA7 mRNA (PMID 25613284)
- [Tetradecanoylphorbol Acetate co-treated with Ionomycin] results in increased expression of NCR3 mRNA (PMID 25613284)
- [Tetradecanoylphorbol Acetate co-treated with Ionomycin] results in increased expression of ND4 mRNA (PMID 25613284)
- [Tetradecanoylphorbol Acetate co-treated with Ionomycin] results in increased expression of NDC1 mRNA (PMID 25613284)
- [Tetradecanoylphorbol Acetate co-treated with Ionomycin] affects the expression of NDC80 mRNA (PMID 25613284)
- [Tetradecanoylphorbol Acetate co-treated with Ionomycin] results in decreased expression of NDRG1 mRNA (PMID 25613284)
- [Tetradecanoylphorbol Acetate co-treated with Ionomycin] results in decreased expression of NDST1 mRNA (PMID 25613284)
- [Tetradecanoylphorbol Acetate co-treated with Ionomycin] results in decreased expression of NDST2 mRNA (PMID 25613284)
- [Tetradecanoylphorbol Acetate co-treated with Ionomycin] results in increased expression of NDUFA12 mRNA (PMID 25613284)
- [Tetradecanoylphorbol Acetate co-treated with Ionomycin] results in increased expression of NDUFA6 mRNA (PMID 25613284)
- [Tetradecanoylphorbol Acetate co-treated with Ionomycin] results in increased expression of NDUFA7 mRNA (PMID 25613284)
- [Tetradecanoylphorbol Acetate co-treated with Ionomycin] results in decreased expression of NDUFA8 mRNA (PMID 25613284)
- [Tetradecanoylphorbol Acetate co-treated with Ionomycin] results in increased expression of NDUFAB1 mRNA (PMID 25613284)
- [Tetradecanoylphorbol Acetate co-treated with Ionomycin] results in increased expression of NDUFAF2 mRNA (PMID 25613284)
- [Tetradecanoylphorbol Acetate co-treated with Ionomycin] results in increased expression of NDUFAF4 mRNA (PMID 25613284)
- [Tetradecanoylphorbol Acetate co-treated with Ionomycin] results in increased expression of NDUFAF5 mRNA (PMID 25613284)
- [Tetradecanoylphorbol Acetate co-treated with Ionomycin] results in increased expression of NDUFB1 mRNA (PMID 25613284)
- [Tetradecanoylphorbol Acetate co-treated with Ionomycin] affects the expression of NDUFB3 mRNA (PMID 25613284)
- [Tetradecanoylphorbol Acetate co-treated with Ionomycin] results in increased expression of NDUFB4 mRNA (PMID 25613284)
- [Tetradecanoylphorbol Acetate co-treated with Ionomycin] results in increased expression of NDUFB5 mRNA (PMID 25613284)
- [Tetradecanoylphorbol Acetate co-treated with Ionomycin] affects the expression of NDUFB6 mRNA (PMID 25613284)
- [Tetradecanoylphorbol Acetate co-treated with Ionomycin] results in increased expression of NDUFS4 mRNA (PMID 25613284)
- [Tetradecanoylphorbol Acetate co-treated with Ionomycin] results in decreased expression of NEB mRNA (PMID 25613284)
- [Tetradecanoylphorbol Acetate co-treated with Ionomycin] results in decreased expression of NECAP2 mRNA (PMID 25613284)
- [Tetradecanoylphorbol Acetate co-treated with Ionomycin] results in decreased expression of NEDD4L mRNA (PMID 25613284)
- [Tetradecanoylphorbol Acetate co-treated with Ionomycin] results in increased expression of NEDD9 mRNA (PMID 25613284)
- [Tetradecanoylphorbol Acetate co-treated with Ionomycin] results in increased expression of NEIL3 mRNA (PMID 25613284)
